Capsaicinoid biosynthetic pathway
An R2R3-MYB Transcription Factor Regulates Capsaicinoid Biosynthesis. Magda L. Arce-Rodríguez, et al. Plant Physiol. 2017 Jul;174(3):1359-1370. PMC5490919, F1

Capsaicinoid biosynthetic pathway. PAL, Phe ammonia lyase; Ca4H, cinnamate 4-hydroxylase; 4CL, 4-coumaroyl-CoA ligase; HCT, hydroxycinnamoyl transferase; C3H, coumaroyl shikimate/quinate 3-hydroxylase; COMT, caffeic acid O-methyltransferase; pAMT, aminotransferase; BCAT, branched-chain amino acid transferase; KAS, ketoacyl-ACP synthase; ACL, acyl-CoA synthetase; FAT, acyl-ACP thioesterase; CS, capsaicinoid synthase; AT3, acyltransferase. The potential target genes of the CaMYB31 transcription factor are marked in red.

Text mining of the figure suggests these Homo sapiens genes: FAS, COMT, CS
